serine/threonine-protein kinase CHEK1
KEGG ortholog K02216
Symbol: CHEK1
EC: 2.7.11.1

Pathways:
Homologous recombination (map03440)
Cell cycle (map04110)
Cell cycle - yeast (map04111)
Meiosis - yeast (map04113)
p53 signaling pathway (map04115)
Cellular senescence (map04218)
Human T-cell leukemia virus 1 infection (map05166)
Human immunodeficiency virus 1 infection (map05170)
Viral carcinogenesis (map05203)

Diseases:
Oocyte/zygote/embryo maturation arrest (H01897)

Functional classification:
KEGG Orthology (KO) > Brite Hierarchies > Protein families: metabolism > Protein kinases
KEGG Orthology (KO) > Brite Hierarchies > Protein families: genetic information processing > DNA repair and recombination proteins
Enzymes > 2. Transferases > 2.7  Transferring phosphorus-containing groups > 2.7.11  Protein-serine/threonine kinases > 2.7.11.1  non-specific serine/threonine protein kinase
Protein kinases > Serine/threonine kinases: CAMK group > CAMKL family
DNA repair and recombination proteins > Eukaryotic type > Check point factors > Other check point factors

Genes in model organisms:
Homo sapiens (human): CHEK1
Mus musculus (house mouse): Chek1
Drosophila melanogaster (fruit fly): grp
Caenorhabditis elegans (nematode): chk-1
Saccharomyces cerevisiae (budding yeast): CHK1
Rattus norvegicus (rat): Chek1
Danio rerio (zebrafish): chek1
Schizosaccharomyces pombe (fission yeast): chk1

Cross-references:
COG: COG0515

References:
Yang XH et al. Chk1 and Claspin potentiate PCNA ubiquitination. Genes Dev 22:1147-52 (2008) doi:10.1101/gad.1632808
Huang M et al. Chk1 and Chk2 are differentially involved in homologous recombination repair and cell cycle arrest in response to DNA double-strand breaks induced by camptothecins. Mol Cancer Ther 7:1440-9 (2008) doi:10.1158/1535-7163.MCT-07-2116
Sanchez Y et al. Conservation of the Chk1 checkpoint pathway in mammals: linkage of DNA damage to Cdk regulation through Cdc25. Science 277:1497-501 (1997) PMID:9278511
